NAGPA (Homo sapiens): relations recorded in Comparative Toxicogenomics Database
Pathway Commons computed the links between genes from records about chemicals. Many just mean that two genes share a chemical or a treatment in the cited papers.

NAGPA is affected by 17beta-estradiol [PMID 31614463]; 5-aza-2'-deoxycytidine [PMID 23300844]; CGP 52608 [PMID 28238834]; N(alpha)-methyl-L-tryptophan [PMID 31054353]; atrazine [PMID 22378314]; benzo[a]pyrene [PMID 27901495]; cisplatin [PMID 23300844, 27392435]; cobalt dichloride [PMID 19376846]; cyclosporin A [PMID 25562108]; diazinon [PMID 22964155]; doxorubicin [PMID 29803840]; propionic acid [PMID 31526819]; rotenone [PMID 29955902]; valproic acid [PMID 23179753, 29154799].
NAGPA is in a complex with RORA.